Organism: Dinoroseobacter shibae (strain DSM 16493 / NCIMB 14021 / DFL 12)

Sub-pathway: L-glutamate 5-semialdehyde from L-glutamate
Step 1 of 2: Glutamate 5-kinase, gene proB (Dshi_1467), UniProt A8LK10, EC 2.7.2.11
  L-glutamate + ATP = L-glutamyl 5-phosphate + ADP [RHEA:14877]
  Location: Cytoplasm
  Evidence for the pathway: by sequence model
Step 2 of 2: Gamma-glutamyl phosphate reductase, gene proA (Dshi_1469), UniProt A8LK12, EC 1.2.1.41
  L-glutamate 5-semialdehyde + phosphate + NADP(+) = L-glutamyl 5-phosphate + NADPH + H(+) [RHEA:19541]
  Location: Cytoplasm
  Function: Catalyzes the NADPH-dependent reduction of L-glutamate 5-phosphate into L-glutamate 5-semialdehyde and phosphate. The product spontaneously undergoes cyclization to form 1-pyrroline-5-carboxylate.
  Evidence for the pathway: by sequence model

Pathway: L-proline biosynthesis (amino-acid biosynthesis) in Dinoroseobacter shibae (strain DSM 16493 / NCIMB 14021 / DFL 12).
